# ninaB, neither inactivation nor afterpotential B (Drosophila melanogaster)

Lipid-related gene in the LIPID MAPS Proteome Database (LMP008855). Gene ID 41678. UniProt Q9VFS2.

Synonyms: anon-WO0148162.1; anon-WO0148163.1; beta-diox; CG9347; Dmel\CG9347; DRPE65; RPE65
Alternate names: CG9347-PA; beta-carotene dioxygenase; neither inactivation nor afterpotential B; ninaB-PA
Map Location: 87F11-87F11
EC Number: 1.13.11.65
Catalytic Activity: Zeaxanthin + O(2) = (3R)-11-cis-3- hydroxyretinal + (3R)-all-trans-3-hydroxyretinal. {ECO:0000269 PubMed:10766819, ECO:0000269 PubMed:19889630}.
Cofactor: Name=Fe(2+); Xref=ChEBI:CHEBI:29033; Evidence={ECO:0000250}; Note=Binds 1 Fe(2+) ion per subunit. {ECO:0000250};
Function: Catalyzes the oxidative cleavage at the 15,15'-double bond of carotenoids and the simultaneous all-trans to 11-cis isomerization of one cleavage product. Carotenoids like 11-cis retinal can promote visual pigment biogenesis in the dark. Essential for the biosynthesis of the 3-hydroxyretinal chromophore of rhodopsin from zeaxanthin and for proper photoreceptor development. Also essential for larval light perception. {ECO:0000269 PubMed:11158606, ECO:0000269 PubMed:14982930, ECO:0000269 PubMed:17344064, ECO:0000269 PubMed:17452532, ECO:0000269 PubMed:19889630}.
Pathway: Cofactor metabolism; retinol metabolism.
Similarity: Belongs to the carotenoid oxygenase family. {ECO:0000305}.
Tissue Specificity: Expression follows organogenesis of the larval Bolwig's organ (BO), which mediates larval photophobic behavior. In the adult, expression is restricted exclusively to the brain. Expressed in both neuronal cells and glia cells. Not active within photoreceptors. Active within neuronal cells within the central nervous system. {ECO:0000269 PubMed:10766819, ECO:0000269 PubMed:14982930, ECO:0000269 PubMed:17344064, ECO:0000269 PubMed:17452532, ECO:0000269 PubMed:19889630}.
Reactome pathways: Diseases associated with visual transduction; Retinoid metabolism and transport; The canonical retinoid cycle in rods (twilight vision); Visual phototransduction
GO function: beta-carotene 15,15'-monooxygenase activity (IDA); carotenoid dioxygenase activity (IDA); metal ion binding (IEA); monooxygenase activity (IEA); retinal isomerase activity (IDA)
GO process: carotene metabolic process (IDA); phototransduction (TAS); retinal metabolic process (IDA); retinol metabolic process (IEA); rhodopsin biosynthetic process (IDA); vitamin A biosynthetic process (IDA); vitamin biosynthetic process (IMP)
Domains: Carotenoid oxygenase